USA300HOU_2488 regulon
Staphylococcus aureus subsp. aureus USA300_TCH1516, Abasy Atlas

Targets (2):
- USA300HOU_2035, accessory gene regulator protein A
- Sauraur_010100004467, accessory gene regulator protein A
